A compound

Properties:
- Formula: C23H28O12
- Exact mass: 496.1581
- Mol weight: 496.46

Reactions:
- this compound + H2O <=> Mycophenolate + D-Glucuronate (R10134, EC 3.1.1.93)

Name of this compound: Mycophenolic acid O-acyl-glucuronide
KEGG compound C20383

Cross-references:
- PubChem: 163312121
